Inborn errors of immunity underlying severe cutaneous HPV infections
Mechanisms of viral inflammation and disease in humans. Jean-Laurent Casanova, et al. Science. ;374(6571):1080-1086. PMC8697421, F1

Inborn errors of immunity underlying severe α/γ-HPV infection (red), β-HPV infection (blue), or both (in red/blue) are shown. Mutations impairing T-cell activation confer a predisposition to infections with α/γ-HPVs, which can underlie common warts or giant horns, and with β-HPVs, which can underlie flat warts or tinea versicolor-like lesions, and can progress to non-melanoma skin cancer. Inborn errors of immunity that impair the T-cell CD28 costimulation pathway (CD28, CARMIL2, CARD11, MAGT1) result in a predisposition to α/γ-HPV infections. EVER-CIB1 mutations impair keratinocyte-intrinsic immunity and confer a specific predisposition to infection with β-HPVs. GATA2 is not shown here because it is expressed by hematopoietic progenitors, and its deficiency can confer predisposition to both α/γ− and β-HPV infections due to progressive leukopenia. Inborn errors of immunity partially impairing TCR rearrangement (RAG1, RAG2, LIG4, NHEJ1, ATM, DCLRE1C, SMARCAL1) or T-cell differentiation (IL7, IL2RG, JAK3) are not shown, but can also underlie both α/γ- and β- HPV infections. APCs: antigen-presenting cells.

Text mining of the figure suggests these Homo sapiens genes: CIB1, IKBKG, PIK3R1, PIK3CD, STK4, DOCK8, WAS, CXCR4, MAGT1, ZAP70, ITK, RASGRP1, RHOH, LCK, LAT, CD4, CARMIL2, CD28, CARD11, TRAC, TRB, CD86, CD80, APCS
